# Ferricytochrome c
KEGG compound C00125
Also called: Cytochrome c3+

Properties:
Formula: C42H44FeN8O8S2R4

Reactions:
Hydrogen peroxide + 2 Ferrocytochrome c <=> 2 Ferricytochrome c + 2 H2O (R00017, EC 1.11.1.5)
2 Thiosulfate + 2 Ferricytochrome c <=> Tetrathionate + 2 Ferrocytochrome c (R00029, EC 1.8.2.2)
Oxygen + 4 Ferrocytochrome c + 8 H+ <=> 4 Ferricytochrome c + 2 H2O + 4 H+ (R00081, EC 7.1.1.9, 1.7.2.1)
(S)-Lactate + 2 Ferricytochrome c <=> Pyruvate + 2 Ferrocytochrome c + 2 H+ (R00196, EC 1.1.2.3)
(R)-Lactate + 2 Ferricytochrome c <=> Pyruvate + 2 Ferrocytochrome c + 2 H+ (R00197, EC 1.1.2.4)
2 Nitric oxide + 2 Ferrocytochrome c + 2 H+ <=> Nitrous oxide + 2 Ferricytochrome c + H2O (R00294, EC 1.7.2.5)
Glycine + H2O + 2 Ferricytochrome c <=> Glyoxylate + Ammonia + 2 Ferrocytochrome c + 2 H+ (R00364, EC 1.4.2.1)
Sulfite + H2O + 2 Ferricytochrome c <=> Sulfate + 2 Ferrocytochrome c + 2 H+ (R00528, EC 1.8.2.1)
L-Galactono-1,4-lactone + 2 Ferricytochrome c <=> Ascorbate + 2 Ferrocytochrome c + 2 H+ (R00640, EC 1.3.2.3)
Nitric oxide + H2O + Ferricytochrome c <=> Nitrite + Ferrocytochrome c + H+ (R00783, EC 1.7.2.1)
Mannitol + 2 Ferricytochrome c <=> D-Fructose + 2 Ferrocytochrome c + 2 H+ (R00865, EC 1.1.2.2)
2 Ferricytochrome c + Nitrite + H2O <=> Nitrate + 2 Ferrocytochrome c + 2 H+ (R01106, EC 1.7.99.-)
Taurine + H2O + 2 Ferricytochrome c <=> Sulfoacetaldehyde + Ammonia + 2 Ferrocytochrome c + 2 H+ (R01685, EC 1.4.2.-)
Ribitol + 2 Ferricytochrome c <=> D-Ribulose + 2 Ferrocytochrome c + 2 H+ (R01892, EC 1.1.2.2)
Ubiquinol + 2 Ferricytochrome c <=> Ubiquinone + 2 Ferrocytochrome c + 2 H+ (R02161, EC 7.1.1.8)
Trimethylamine + 2 Ferricytochrome c + H2O <=> Trimethylamine N-oxide + 2 Ferrocytochrome c + 2 H+ (R02560, EC 1.7.2.3)
Nitrogen + 2 Ferricytochrome c + H2O <=> Nitrous oxide + 2 Ferrocytochrome c + 2 H+ (R02804, EC 1.7.2.4)
Polyvinyl alcohol + Ferricytochrome c <=> Oxidized polyvinyl alcohol + Ferrocytochrome c + H+ (R03136, EC 1.1.2.6)
2 Ferricytochrome c + Selenite + AMP <=> 2 Ferrocytochrome c + Adenylyl selenate (R04927, EC 1.8.99.2)
2-Propyn-1-ol + 2 Ferricytochrome c <=> 2-Propynal + 2 Ferrocytochrome c + 2 H+ (R05062, EC 1.1.2.8)
Ethanol + 2 Ferricytochrome c <=> 2 Ferrocytochrome c + Acetaldehyde + 2 H+ (R05198, EC 1.1.2.8)
2-Chloroethanol + 2 Ferricytochrome c <=> Chloroacetaldehyde + 2 Ferrocytochrome c + 2 H+ (R05285, EC 1.1.2.8)
Ferrocytochrome c + Fe3+ <=> Ferricytochrome c + Fe2+ (R05318, EC 1.16.2.1)
Ammonia + 2 H2O + 6 Ferricytochrome c <=> Nitrite + 6 Ferrocytochrome c + 6 H+ (R05712, EC 1.7.2.2)
2-Hydroxyethanesulfonate + 2 Ferricytochrome c <=> Sulfoacetaldehyde + 2 Ferrocytochrome c + 2 H+ (R06981, EC 1.1.2.-)
Hydrazine + 4 Ferricytochrome c <=> Nitrogen + 4 Ferrocytochrome c (R07174, EC 1.7.2.8)
Selenite + H2O + Ferricytochrome c <=> Selenate + Ferrocytochrome c (R07229, EC 1.97.1.9)
Ascorbate + 2 Ferricytochrome c <=> Dehydroascorbate + 2 Ferrocytochrome c + 2 H+ (R07679, EC 1.3.2.3)
Hydrogen sulfide + 2 Ferricytochrome c <=> Sulfur + 2 Ferrocytochrome c + 2 H+ (R09499, EC 1.8.2.3)
Arsenite + H2O + 2 Ferricytochrome c <=> Arsenate ion + 2 Ferrocytochrome c + 2 H+ (R09787, EC 1.20.2.1, 1.20.9.1)
Nitric oxide + Ammonia + 3 Ferrocytochrome c <=> Hydrazine + H2O + 3 Ferricytochrome c (R09799, EC 1.7.2.7)
Lupanine + 2 Ferricytochrome c + H2O <=> 17-Hydroxylupanine + 2 Ferrocytochrome c + 2 H+ (R09938, EC 1.17.2.2)
Pseudooxynicotine + H2O + 2 Ferricytochrome c <=> 4-Oxo-1-(3-pyridyl)-1-butanone + Methylamine + 2 Ferrocytochrome c + 2 H+ (R10103, EC 1.4.2.3)
Thiosulfate + 5 H2O + 8 Ferricytochrome c <=> 2 Sulfate + 8 Ferrocytochrome c + 10 H+ (R10151)
Hydroxylamine + H2O + 4 Ferricytochrome c <=> Nitrite + 4 Ferrocytochrome c + 5 H+ (R10164, EC 1.7.2.6)
Hydroxylamine + 3 Ferricytochrome c <=> Nitric oxide + 3 Ferrocytochrome c + 3 H+ (R10165, EC 1.7.2.9)
Hydroxylamine + 2 Ferricytochrome c <=> Nitroxyl + 2 Ferrocytochrome c + 2 H+ (R10913, EC 1.7.3.6)
Nitroxyl + 2 Ferrocytochrome c + Oxygen + H+ <=> Nitrite + 2 Ferricytochrome c + H2O (R10914, EC 1.7.3.6)
Nicotine + 2 Ferricytochrome c <=> N-Methylmyosmine + 2 Ferrocytochrome c + 2 H+ (R11175, EC 1.4.2.2, 1.5.3.-)
Nicotine + 2 Ferricytochrome c + H2O <=> Pseudooxynicotine + 2 Ferrocytochrome c + 2 H+ (R11177)
1-Butanol + Ferricytochrome c <=> Butanal + Ferrocytochrome c + H+ (R11343, EC 1.1.2.9)
[SoxY protein]-S-disulfanyl-L-cysteine + 6 Ferricytochrome c + 3 H2O <=> [SoxY protein]-S-sulfosulfanyl-L-cysteine + 6 Ferrocytochrome c + 6 H+ (R11971, EC 1.8.2.6)
L-Galactono-1,4-lactone + 4 Ferricytochrome c <=> Dehydroascorbate + 4 Ferrocytochrome c + 4 H+ (R12144, EC 1.3.2.3)
[SoxY protein]-L-cysteine + Thiosulfate + 2 Ferricytochrome c <=> [SoxY protein]-S-sulfosulfanyl-L-cysteine + 2 Ferrocytochrome c + 2 H+ (R12163, EC 2.8.5.2)
[SoxY protein]-S-sulfanyl-L-cysteine + Thiosulfate + 2 Ferricytochrome c <=> [SoxY protein]-S-(2-sulfodisulfanyl)-L-cysteine + 2 Ferrocytochrome c + 2 H+ (R12164, EC 2.8.5.2)
Thiocyanate + 2 Ferricytochrome c + H2O <=> Cyanate + Sulfur + 2 Ferrocytochrome c + H+ (R12631, EC 1.8.2.7)
D-Glucoside + Ferricytochrome c <=> 3-Dehydro-D-glucoside + Ferrocytochrome c (R13010, EC 1.1.2.11)
Succinate + 2 Ferricytochrome c <=> Fumarate + 2 Ferrocytochrome c (R13137, EC 1.3.2.4)
Hydroquinone + 2 Ferricytochrome c <=> Quinone + 2 Ferrocytochrome c + 2 H+ (R13224, EC 7.1.1.8)

Modules:
Cytochrome bc1 complex respiratory unit (M00151)
Cytochrome bc1 complex (M00152)
Cytochrome c oxidase (M00154)
Cytochrome c oxidase, prokaryotes (M00155)
Cytochrome c oxidase, cbb3-type (M00156)

Comment:
Heme type: Heme C

Cross-references:
PubChem: 3425
ChEBI: 15991
J-GLOBAL: J209.145C
